Pathway: UMP biosynthesis via de novo pathway
Organism: Shewanella sediminis (strain HAW-EB3)

Class: Pyrimidine metabolism

Sub-pathway: (S)-dihydroorotate from bicarbonate
Step 3 of 3: Dihydroorotase, gene pyrC (Ssed_3595), UniProt A8FZC6, EC 3.5.2.3
  (S)-dihydroorotate + H2O = N-carbamoyl-L-aspartate + H(+) [RHEA:24296]
  Cofactors: Zn(2+)
  Function: Catalyzes the reversible cyclization of carbamoyl aspartate to dihydroorotate.
  Evidence for the pathway: by sequence model

Sub-pathway: orotate from (S)-dihydroorotate (quinone route)
Step 1 of 1: Dihydroorotate dehydrogenase (quinone), gene pyrD (Ssed_2475), UniProt A8FW61, EC 1.3.5.2
  (S)-dihydroorotate + a quinone = orotate + a quinol [RHEA:30187]
  Cofactors: FMN
  Location: Cell membrane; Peripheral membrane protein
  Evidence for the pathway: by sequence model

Sub-pathway: UMP from orotate
Step 2 of 2: Orotidine 5'-phosphate decarboxylase, gene pyrF (Ssed_2294), UniProt A8FVN0, EC 4.1.1.23
  orotidine 5'-phosphate + H(+) = UMP + CO2 [RHEA:11596]
  Function: Catalyzes the decarboxylation of orotidine 5'-monophosphate (OMP) to uridine 5'-monophosphate (UMP).
  Evidence for the pathway: by sequence model
